Transcription factor: AES (TLE family member 5, transcriptional modulator)
Species: Homo sapiens
Database: TRRUST v2
Content: regulatory links found by sentence-based text mining and checked by hand

Activated targets (2):
- LEF1 (lymphoid enhancer binding factor 1): PMID 20676368
- RND3 (Rho family GTPase 3): PMID 23546594

Targets, direction not stated (1):
- EPHA3 (EPH receptor A3): PMID 20676368
